Proposed model for the role of TLR-mediated innate immune events in regulating the Th1/Th17 and Th2 immune balance
The Role of Toll-Like Receptors in Skin Host Defense, Psoriasis, and Atopic Dermatitis. Lixiang Sun, et al. J Immunol Res. 2019;2019:1824624. PMC6877906, F2

Proposed model for the role of TLR-mediated innate immune events in regulating the Th1/Th17 and Th2 immune balance. The development of Th1/Th17 T cells can be initiated upon innate immune activation of several TLRs, including TLR3 and MAVS (mitochondrial antiviral signaling protein) in keratinocytes (KCs), TLR7 and TLR9 in pDCs, TLR8 in cDCs, TLR2 in KCs and monocytes (Mon), and TLR4 in monocytes. Activation of these TLR-mediated signaling events leads to elevated expression of proinflammatory cytokines, type 1 interferons (including IFNβ from KCs and IFNα from pDCs), antimicrobial peptides (AMP), and costimulatory molecules (on cDCs and pDCs), which ultimately promote the differentiation of T cells from the Th0 to Th1/Th17 phenotype. In contrast, impaired TLR2 may play a role in the development of Th2 immune response. Genetic factors (such as TLR2 polymorphisms) or lack of early childhood exposure to microbes impairs TLR2 expression, and the resultant defective TLR2 signaling leads to decreased expression of antimicrobial peptides (AMPs), compromised epithelial barrier integrity, and decreased expression of Th1/Th17 cytokines. Impaired barrier integrity plays a central role in driving the allergic Th2 immune response by allowing allergens to penetrate through the skin surface. In addition, lack of AMP expression in the skin epidermis promotes dysbiosis of the skin microbiome and overgrowth of S. aureus, which releases several virulent toxins that exacerbate the disruption of barrier integrity and the expression of inflammatory Th2 cytokines. Activation of the Th1/Th17 immune system is necessary to promote autoimmunity and host defense against pathogens and cancer cells, but overstimulation of the Th1/Th17 pathway drives the development of several autoimmune diseases, including psoriasis, systemic lupus erythematosus (SLE), and fibrotic skin diseases (e.g., hypertrophic scarring and systemic sclerosis (SSc)). On the other hand, activation of the Th2 immune system is necessary to elicit normal allergic immune responses to allergens or pathogens, but overstimulation of Th2 immune response early in life initiates the progression of allergic diseases including atopic dermatitis, asthma, and allergic rhinitis, a pathological process known as “atopic march.”

Automatic matches of the figure's words to Homo sapiens gene names (unchecked): MAVS, TLR3, TLR2, TLR4, TLR8, PDC
